Reaction: H+ + NADPH + Oxidized glutaredoxin <-> NADP+ + Reduced glutaredoxin (SABIO-RK)

Bos taurus: thioredoxin-disulfide reductase (EC 1.8.1.9), TXNRD1 (O62768). Source: Human mitochondrial glutaredoxin reduces S-glutathionylated proteins with high affinity accepting electrons from either glutathione or thioredoxin reductase (PMID 14676218).
  - Oxidized glutaredoxin + H+ + NADPH => NADP+ + Reduced glutaredoxin; tissue liver; pH 7.4, 20 °C; Km(Oxidized glutaredoxin) 2.2e-05 M, concentration(NADPH) 0.0002 M, kcat 13.7 s^-1, concentration(unknown compound) 9.2e-09 M, concentration(Oxidized glutaredoxin) 1.2e-06 to 2.1e-05 M